# Steroid ester
KEGG compound C15506

Reactions:
Ketosteroid + NADPH + H+ + Oxygen <=> Steroid ester + NADP+ + H2O (R07192, EC 1.14.13.54)

Cross-references:
PubChem: 17396498
